Organism: Mus musculus
Source: PhosphoSitePlus regulatory sites

Modified sites with a known effect (8):
- T337 phosphorylation: GGQGPERtPGSGTSS | function: molecular association, regulation | process: transcription, inhibited | protein binding: Trap100 (disrupted); MED23 (disrupted); MED16 (disrupted) | PMID 27738173
- T354 phosphorylation: QAPGPALtPSLLPTH | function: molecular association, regulation | process: transcription, induced | protein binding: MED16 (induced); MED23 (induced); Trap100 (induced) | PMID 27738173
- T364 phosphorylation: LLPTHTLtPVLLTPS | function: molecular association, regulation | process: transcription, induced | protein binding: MED16 (induced); MED23 (induced); Trap100 (induced) | PMID 27738173
- T369 phosphorylation: TLTPVLLtPSSLPPS | function: molecular association, regulation | process: transcription, induced | protein binding: MED16 (induced); MED23 (induced); Trap100 (induced) | PMID 27738173
- S384 phosphorylation: IHFWSTLsPIAPRSP | function: molecular association, regulation; intracellular localization | process: neural plasticity; cell differentiation, altered; cell growth, induced; transcription, induced; cytoskeletal reorganization; transcription, altered; cell growth, altered | protein binding: MED16 (induced); MED23 (induced); Trap100 (induced) | other binding: DNA (induced) | PMID 18160653; 18356083; 21562256; 27738173; 34704358; 35085550; 35902881; 7889942
- S390 phosphorylation: LSPIAPRsPAKLSFQ | function: molecular association, regulation; intracellular localization | process: cell differentiation, altered; transcription, induced; cytoskeletal reorganization; transcription, altered; cell growth, altered | protein binding: MED16 (induced); MED23 (induced); Trap100 (induced) | other binding: DNA (induced) | PMID 18160653; 18356083; 27738173; 35082159; 7889942
- T418 phosphorylation: ISVDGLStPVVLSPG | function: molecular association, regulation | process: transcription, inhibited | protein binding: Trap100 (disrupted); MED23 (disrupted); MED16 (disrupted) | PMID 27738173
- S423 phosphorylation: LSTPVVLsPGPQKP_ | function: molecular association, regulation | process: transcription, inhibited | protein binding: Trap100 (disrupted); MED23 (disrupted); MED16 (disrupted) | PMID 27738173

Protein: Elk1 (ETS transcription factor ELK1)
Protein type: DNA-binding; Transcription factor
UniProt: P41969
